DIE2 (SGD:S000003459)
GO-CAM causal activity model. Organism: Saccharomyces cerevisiae S288C.

Annotated activities:
- DIE2 has dolichyl pyrophosphate Glc2Man9GlcNAc2 alpha-1,2-glucosyltransferase activity [direct assay: PMID 9597543]
- DIE2 acts in protein N-linked glycosylation [mutant phenotype: PMID 9597543]
- DIE2 acts in dolichol-linked oligosaccharide biosynthetic process [author statement supported by traceable reference: PMID 10336995]
Other statements:
- DIE2 (located in cell periphery) [high throughput direct assay: PMID 26928762]
- DIE2 (located in endoplasmic reticulum membrane) [mutant phenotype: PMID 9597543]
- DIE2 (located in endoplasmic reticulum) [high throughput direct assay: PMID 26928762]